SPTBN4: pathway-derived functional interactions
Reactome functional interaction network. Organism: Homo sapiens.

SPTBN4 acts on [catalysis] HRAS, KRAS, NRAS.
SPTBN4 is acted on by [catalysis, same complex, shared input] PTK2, PTPRA.
SPTBN4 is acted on by [catalysis] SRC.
SPTBN4 is functionally linked, without direction, to [same complex, shared input] ACTR10, ACTR1A, ANK1, ANK2, ANK3, ARCN1, ARF4, ARFGAP1, ARFGAP2, ARFGAP3, BET1, BET1L, CAPZA1, CAPZA2, CAPZA3, CAPZB, CD55, CD59, COG1, COG2, COG3, COG4, COG5, COG6, COG7, COG8, COPA, COPB1, COPB2, COPE, COPG1, COPG2, COPZ1, COPZ2, DCTN1, DCTN2, DCTN3, DCTN4, DCTN5, DCTN6, DYNC1H1, DYNC1I1, DYNC1I2, DYNC1LI1, DYNC1LI2, DYNLL1, DYNLL2, FOLR1, FYN, GBF1, GOLGA2, GOLGB1, GORASP1, GOSR1, GOSR2, GRB2, INS, KCNQ2, KCNQ3, KDELR1, L1CAM, NCAM1, RAB1B, SCN1B, SCN5A, SOS1, STX5, TMED10, TMED2, TMED3, TMED7, TMED9, TMEM115, USO1, YKT6.
SPTBN4 is functionally linked, without direction, to [same complex] NFASC, NRCAM, SPTA1, SPTAN1.